# HrcA - Chlamydiales

Organism: Chlamydiales
Source: RegPrecise 3
Regulator type: Transcription factor
Regulation mode: repressor
Genomes: Chlamydophila pneumoniae AR39 (5 genes); Chlamydophila abortus S26/3 (5 genes); Chlamydophila caviae GPIC (5 genes); Chlamydia muridarum Nigg (5 genes); Parachlamydia sp. UWE25 (5 genes); Chlamydophila felis Fe/C-56 (5 genes); Chlamydia trachomatis D/UW-3/CX (5 genes)
Most common sites: TTAGCATTCATTCAATTCGAGTGCTAA, TTAGCACTTAAAATTATTGAGTGCTAA, TTAGCATTCTTTGAGGTTGAGTGCCAA, ATGGCGCTTGATATTATTAAGTGCTAA, TTAGCATTCTTTAGAATCGAGTGCTAA, GTAGCACTTGATATTATTAAGTGCTAA

Regulated gene orthologs, most conserved first:
- hcrA (Heat shock response transcriptional regulator HrcA, HrcA family): 7 of 7 genomes (CP0253, CAB239, CCA00243, TC0673, pc1497, CF0763, CT394)
- grpE (Heat shock protein GrpE): 7 of 7 genomes (CP0252, CAB238, CCA00242, TC0674, pc1498, CF0764, CT395)
- dnaK (Chaperone protein DnaK): 7 of 7 genomes (CP0251, CAB237, CCA00241, TC0675, pc1499, CF0765, CT396)
- groS (Heat shock protein 60 family co-chaperone GroES): 7 of 7 genomes (CP0637, CAB614, CCA00642, TC0387, pc1179, CF0366, CT111)
- groL (Heat shock protein 60 family chaperone GroEL): 7 of 7 genomes (CP0638, CAB615, CCA00643, TC0386, pc1180, CF0365, CT110)

Biological process: Heat shock response
Effector: Heat shock
Regulator family: HrcA
